Calb2 (MGI:MGI:101914)
GO-CAM causal activity model. Organism: Mus musculus.

Other statements:
- Calb2 (located in dendriole) [direct assay: PMID 33488348]
- Calb2 (located in gap junction) [direct assay: PMID 12868005]